ALOX12: innate immunity interactions
Curated in InnateDB. Organism: Homo sapiens.

- Aire interacts with ALOX12 (physical association; ALOX12 dna). chromatin immunoprecipitation assay, epithelial cell, embryonic kidney cell line, PMID 24464130
- Complex of 3 interactors (physical association). anti bait coimmunoprecipitation, platelet, PMID 15474031
- MBD1 interacts with ALOX12 (physical association; ALOX12 dna). chromatin immunoprecipitation assay, epithelial cell, embryonic kidney cell line, PMID 24464130